Possible Homo sapiens genes, matched automatically to the figure's text: IGF1, MTOR, ASPRV1

Caption: Molecular pathways that drive cellular senescence may contribute to aging and age-related diseases by disrupting tissue homeostasis through impaired stem cell renewal and by promoting the spread of senescence and inducing chronic inflammation through the SASP. Reviews in this series highlight several of these pathways, including the contribution of telomere dysfunction to age-associated disease (), the mTOR signaling pathway and mechanisms underlying mTOR inhibitors in increasing longevity (), the role of the sirtuin family of proteins in regulating metabolism and aging-associated diseases (), the role of mitochondrial dysfunction in aging, including caveats of the long-held free radical hypothesis of aging (), and the role of cellular senescence and the induction of the SASP in systemic aging (). The SASP may promote increased tissue inflammation and dysfunction, which leads to aging phenotypes such as the decline in immune system function (). Aging also decreased β cell regeneration in pancreatic islets ().
Paper: Coming of age: molecular drivers of aging and therapeutic opportunities. Christopher B. Newgard, et al. J Clin Invest. 2013 Mar 1;123(3):946-950. PMC3582156, F1
Pathway figure: Coming of age: molecular drivers of aging and therapeutic opportunities
